# serine/threonine-protein kinase PknK
KEGG ortholog K13419
Symbol: pknK
EC: 2.7.11.1

[Functional classification]
KEGG Orthology (KO) > Brite Hierarchies > Protein families: metabolism > Protein kinases
Enzymes > 2. Transferases > 2.7  Transferring phosphorus-containing groups > 2.7.11  Protein-serine/threonine kinases > 2.7.11.1  non-specific serine/threonine protein kinase
Protein kinases > Serine/threonine kinases: Other > Bacterial family

[Genes in model organisms]
Mycobacterium tuberculosis H37Rv: pknK

[Cross-references]
COG: COG0515 COG2909

[References]
Kumar P et al. The Mycobacterium tuberculosis protein kinase K modulates activation of transcription from the promoter of mycobacterial monooxygenase operon through phosphorylation of the transcriptional regulator VirS. J Biol Chem 284:11090-9 (2009) doi:10.1074/jbc.M808705200
Kumari R et al. Functional characterization delineates that a Mycobacterium tuberculosis specific protein kinase (Rv3080c) is responsible for the growth, phagocytosis and intracellular survival of avirulent mycobacteria. Mol Cell Biochem 369:67-74 (2012) doi:10.1007/s11010-012-1369-9
